Pathway figure: miRNA promotes signal transduction and glucose protein binding through the TGF-beta signaling pathway and participates in the regulation of diabetes
Paper: Combining Bioinformatics Techniques to Study Diabetes Biomarkers and Related Molecular Mechanisms. Han Nie, et al. Front Genet. 2020;11:367. PMC7204005, F5
Candidate Homo sapiens genes, from OCR of the figure and alias matching: LAP, GRB2, XIAP, TAB1, SMAD6, SMAD7, SMAD2, SMAD3, RHOA, SMAD4, CDH1, SKI, ATF2
